Reaction: UDP-N-acetyl-alpha-D-galactosamine (MNXM1100890) = UDP (MNXM1102128) + Chitin monomer (MNXM92167)
Not balanced or not checked.
Compounds:
- UDP-N-acetyl-alpha-D-galactosamine (MNXM1100890; chebi:67138), C17H25N3O17P2, charge -2, SMILES CC(=O)N[C@H]1[C@@H](OP(=O)([O-])OP(=O)([O-])OC[C@H]2O[C@@H](N3C=CC(=O)NC3=O)[C@H](O)[C@@H]2O)O[C@H](CO)[C@H](O)[C@@H]1O
- UDP (MNXM1102128; chebi:58223), C9H11N2O12P2, charge -3, SMILES O=C1C=CN([C@@H]2O[C@H](COP(=O)([O-])OP(=O)([O-])[O-])[C@@H](O)[C@H]2O)C(=O)N1
- Chitin monomer (MNXM92167; biggM:chitin)

The same reaction in each source database:
- BiGG: H+ + UDP C9H11N2O12P2 + Chitin  monomer  C8H13NO5 = UDP-N-acetyl-D-galactosamine

Names: Chitin synthase

Source identifiers: BiGG CHTNS
MetaNetX MNXR96719
